Limited water supply on metabolite composition in tomato fruits (Solanum lycopersicum L.) in two soils with different nutrient conditions
Effects of limited water supply on metabolite composition in tomato fruits (Solanum lycopersicum L.) in two soils with different nutrient conditions. Yangmin X. Kim, et al. Front Plant Sci. 2022;13:983725. PMC9492987, F2

Schematic diagram of the metabolic pathway analysis and the relative changes in metabolites by water limitation in two different soils. The metabolic pathway was modified from the KEGG pathway database (https://www.genome.jp/kegg/pathway.html; URL accessed on 17 February 2022). The colored squares (blue to red) indicate fold changed normalized by water sufficient condition for each soil nutrient condition. #Significantly differed metabolites between NE-WS and NE-WL (p < 0.05, Student’s t-test).
